Relations of Homo sapiens PNMA2 in Comparative Toxicogenomics Database, through Pathway Commons
This database curates links between chemicals and genes. Its gene-to-gene pairs are inferred by rule, often only because both genes are linked to the same chemical, so the cited papers may not show a direct effect.

PNMA2 has its expression controlled by NOG [PMID 27188386]; TGFB1 [PMID 30165855].
PNMA2 is affected by 17beta-estradiol [PMID 30165855]; 2,3,7,8-tetrachlorodibenzodioxine [PMID 26159488]; 5-aza-2'-deoxycytidine [PMID 21095227, 23300844]; CGP 52608 [PMID 28238834]; Copper [PMID 24690739]; N(alpha)-methyl-L-tryptophan [PMID 31054353]; N-nitrosodiethylamine [PMID 21527772]; O-methyleugenol [PMID 32234424]; aflatoxin B1 [PMID 27153756]; all-trans-retinoic acid [PMID 21934132]; belinostat [PMID 26272509, 27188386]; benzo[a]pyrene [PMID 27901495, 32234424]; butan-1-ol [PMID 29432896]; cisplatin [PMID 23300844]; disulfiram [PMID 24690739]; dorsomorphin [PMID 27188386]; doxorubicin [PMID 29803840]; sodium arsenite [PMID 29301061]; sunitinib [PMID 31533062]; trichostatin A [PMID 24935251, 26272509, 27188386]; triclosan [PMID 30510588]; valproic acid [PMID 23179753, 24383497, 24935251, 25192806, 25979313, 27188386 and 2 more]; zinc sulfate [PMID 12756304].
PNMA2 is in a complex with RORA.